Relations of Homo sapiens CLLU1-AS1 in Comparative Toxicogenomics Database, through Pathway Commons

CLLU1-AS1 is affected by N(alpha)-methyl-L-tryptophan [PMID 31054353]; aflatoxin B1 [PMID 27153756]; benzo[a]pyrene [PMID 27901495].